Organism: Homo sapiens

Regulation collected from pathway and interaction resources:
- SRC (Proto-oncogene tyrosine-protein kinase Src) activates [this gene product] [PhosphoSite, REACH, SIGNOR, Sparser, iPTMnet; PMID 30404838, 31830556, 23471971]
- NR1I2 (Nuclear receptor subfamily 1 group I member 2) induces transcription of [this gene product] [HOCOMOCO, HTRI, HTRIdb, DoRothEA confidence C; PMID 19129222]
- ZNF143 (Zinc finger protein 143) induces transcription of [this gene product] [HOCOMOCO, HTRI, HTRIdb, DoRothEA confidence C; PMID 14672948]
- Phosphorylation at Tyr45 by SRC [PhosphoSite, REACH, SIGNOR, Sparser; PMID 31830556, 23471971]
- Binding partners, no direction known: AGFG1 [HPRD, IntAct, Lit-BM-17, SPIKE; PMID 18775314]; AP3D1 [HINT, HPRD, Lit-BM-17; PMID 12853575, 18775314]; SNAP23 [BioGRID, HINT, HPRD; PMID 9614185, 26359495]; SNAP29 [HINT, HPRD, Lit-BM-17; PMID 12853575, 33961781, 26186194]; STX7 [HINT, HPRD; PMID 19557002, 33961781, 11278762, 12175335]

Intercellular roles and location: intracellular, transmembrane, transmembrane predicted

Target: VAMP7
Identifier: P51809
Protein name: Vesicle-associated membrane protein 7